Organism: Homo sapiens
Source: DisGeNet, disease

Members (15):
- AGER, CACNA2D1, CXCR4, CYP17A1, GAL, GFRA1, GRM5, HMGB1, HTR2C, NTRK1, OPRM1, SCN10A, SCN9A, TAC1, TNF

Category: Neuralgia